EXOSC4: innate immunity interactions
Curated in InnateDB. Organism: Homo sapiens.

- EXOSC4 interacts with Stat3 (physical association). pull down, epithelial cell, embryonic kidney cell line, PMID 24013128